Pathway figure: Biochemical profiling of metabolomics in heavy metal-intoxicated impaired metabolism and its amelioration using plant-based bioactive compound
Paper: Biochemical profiling of metabolomics in heavy metal-intoxicated impaired metabolism and its amelioration using plant-based bioactive compound. Azka Yaqoob, et al. Front Mol Biosci. 2022;9:1029729. PMC9623090, F12
Text mining of the figure suggests these Mus musculus genes: thf, oh, Vit, Mtr, hs

Caption: Pathway for the synthesis of methionine from S-adenosyl methionine. The MTR gene is responsible for synthesizing the enzyme methionine synthase that plays an important role in the synthesis of methionine amino acids.
